MNXR202494: reaction in the MetaNetX namespace

Reaction: NADH + H(+) + sulfoacetyl-CoA = sulfoacetaldehyde + CoA + NAD(+)
Mass and charge balanced.
Compounds:
- NADH (MNXM10; chebi:57945), C21H27N7O14P2, charge -2, SMILES NC(=O)C1=CN([C@@H]2O[C@H](COP(=O)([O-])OP(=O)([O-])OC[C@H]3O[C@@H](N4C=NC5=C4N=CN=C5N)[C@H](O)[C@@H]3O)[C@@H](O)[C@H]2O)C=CC1
- H(+) (MNXM1; mnx:PROTON), H, charge 1, SMILES [H+]
- sulfoacetyl-CoA (MNXM4833; chebi:61994), C23H33N7O20P3S2, charge -5, SMILES CC(C)(COP(=O)([O-])OP(=O)([O-])OC[C@H]1O[C@@H](N2C=NC3=C2N=CN=C3N)[C@H](O)[C@@H]1OP(=O)([O-])[O-])[C@@H](O)C(=O)NCCC(=O)NCCSC(=O)CS(=O)(=O)[O-]
- sulfoacetaldehyde (MNXM434; chebi:58246), C2H3O4S, charge -1, SMILES O=CCS(=O)(=O)[O-]
- CoA (MNXM727276; chebi:57287), C21H32N7O16P3S, charge -4, SMILES CC(C)(COP(=O)([O-])OP(=O)([O-])OC[C@H]1O[C@@H](N2C=NC3=C2N=CN=C3N)[C@H](O)[C@@H]1OP(=O)([O-])[O-])[C@@H](O)C(=O)NCCC(=O)NCCS
- NAD(+) (MNXM8; chebi:57540), C21H26N7O14P2, charge -1, SMILES NC(=O)C1=CC=C[N+]([C@@H]2O[C@H](COP(=O)([O-])OP(=O)([O-])OC[C@H]3O[C@@H](N4C=NC5=C4N=CN=C5N)[C@H](O)[C@@H]3O)[C@@H](O)[C@H]2O)=C1

The same reaction in each source database:
- Rhea 76679: sulfoacetaldehyde + NAD(+) + CoA = sulfoacetyl-CoA + NADH + H(+)
